Succinylbenzoate (cpd01772) in ModelSEED biochemistry

formula C11H8O5, charge -2, mass 220.0; SMILES O=C([O-])CCC(=O)c1ccccc1C(=O)[O-]; InChIKey YIVWQNVQRXFZJB-UHFFFAOYSA-L

Synonyms: 2-(3-carboxylatopropanoyl)benzoate; 2-Succinylbenzoate; 2-succinyl-benzoate; 2-succinylbenzoate; 4-(2-carboxyphenyl)-4-oxobutanoate; o-succinyl-benzoate; o-succinylbenzoate; o-Succinylbenzoate

KEGG C02730; MetaCyc O-SUCCINYLBENZOATE; ChEBI 18325; BiGG sucbz

Formed in:
- SHCHC => H2O + Succinylbenzoate (rxn02832, EC 4.2.1.113)
- H2O + Spirodilactone => 2 H+ + Succinylbenzoate (rxn03754)
- (1S,6R)-2-succinyl-6-hydroxy-2,4-cyclohexadiene-1-carboxylate => H2O + Succinylbenzoate (rxn30062)
Consumed in:
- ATP + CoA + Succinylbenzoate <=> PPi + AMP + Succinylbenzoyl-CoA (rxn02831, EC 6.2.1.26)
- ATP + CoA + Succinylbenzoate <=> ADP + Phosphate + Succinylbenzoyl-CoA (rxn24330, EC 6.2.1.26)